Transport of creatine
KEGG network element N01615, Homo sapiens
Type: Reference

## Definition
Cr -- SLC6A8 -> Cr(intracellular)

## Steps
1) Cr (Creatine) is converted or moved to Cr(intracellular) (Creatine) by SLC6A8.

## Metabolites
- Creatine (C00300)

## Genes
- SLC6A8; solute carrier family 6 member 8 (GeneID 6535)

## Network maps
- Glycine, serine and arginine metabolism (nt06033)

## References
- Beard E and Braissant O. Synthesis and transport of creatine in the CNS: importance for cerebral functions. J Neurochem 115:297-313 (2010) PMID:20796169
